Relations of Homo sapiens D-tryptophan zwitterion in HumanCyc, through Pathway Commons
The pairs below are inferred automatically from reactions and complexes. Any citations are for those, not for the pair itself.

D-tryptophan zwitterion is used to produce N-formyl-D-kynurenine.